iSBO_1134: Murein Biosynthesis
Organism: Shigella boydii Sb227
15 reactions and 8 genes.

- 2 Undecaprenyl-diphospho-N-acetylmuramoyl-(N-acetylglucosamine)-L-ala-D-glu-meso-2,6-diaminopimeloyl-D-ala-D-ala [cytosol] → 2 H+ [cytosol] + Two linked disacharide pentapeptide murein units (uncrosslinked, middle of chain) [periplasm] + 2 Undecaprenyl diphosphate [cytosol]. Murein polymerizing transglycosylase, encoded by (mrcA and mviN) or (mrcB and mviN) or (mviN and pbpC).
- Two linked disacharide pentapeptide murein units (uncrosslinked, middle of chain) → D-Alanine + Two disacharide linked murein units, pentapeptide crosslinked tetrapeptide (A2pm->D-ala) (middle of chain) in the periplasm. Murein crosslinking transpeptidase 1A:(A2pm->D-ala) (periplasm), encoded by ftsI or mrdA or mrcB or mrcA.
- H2O + Two disacharide linked murein units, pentapeptide crosslinked tetrapeptide (A2pm->D-ala) (middle of chain) → D-Alanine + Two disacharide linked murein units, tetrapeptide corsslinked tetrapeptide (A2pm->D-ala) (middle of chain) in the periplasm. Murein D,D-carboxypeptidase (murein5px4p) (periplasm) (EC 3.4.16.4), encoded by dacA or dacB.
- H2O + Two disacharide linked murein units, pentapeptide crosslinked tetrapeptide (A2pm->D-ala) (middle of chain) → D-Alanyl-D-alanine + Two disacharide linked murein units, tripeptide crosslinked tetrapeptide (A2pm->D-ala) (middle of chain) in the periplasm. Murein L,D-carboxypeptidase (murein5px4p) (periplasm) (EC 3.4.17.13), no gene assigned.
- Two linked disacharide pentapeptide murein units (uncrosslinked, middle of chain) → D-Alanyl-D-alanine + Two disacharide linked murein units, pentapeptide corsslinked tripeptide (A2pm->A2pm) (middle of chain) in the periplasm. Murein crosslinking transpeptidase 1B:(A2pm->A2pm) (periplasm), encoded by mrcB or mrcA.
- H2O + Two disacharide linked murein units, pentapeptide corsslinked tripeptide (A2pm->A2pm) (middle of chain) → D-Alanyl-D-alanine + Two disacharide linked murein units, tripeptide crosslinked tripeptide (A2pm->A2pm) (middle of chain) in the periplasm. Murein L,D-carboxypeptidase (murein5px3p) (periplasm) (EC 3.4.17.13), no gene assigned.
- H2O + Two linked disacharide pentapeptide murein units (uncrosslinked, middle of chain) → D-Alanine + Two linked disacharide pentapeptide and tetrapeptide murein units (uncrosslinked, middle of chain) in the periplasm. Murein D,D-carboxypeptidase (murein5p5p) (periplasm) (EC 3.4.16.4), encoded by dacA or dacB.
- H2O + Two linked disacharide pentapeptide and tetrapeptide murein units (uncrosslinked, middle of chain) → D-Alanine + Two linked disacharide tetrapeptide murein units (uncrosslinked, middle of chain) in the periplasm. Murein D,D-carboxypeptidase (murein5p4p) (periplasm) (EC 3.4.16.4), encoded by dacA or dacB.
- H2O + Two linked disacharide tetrapeptide murein units (uncrosslinked, middle of chain) → D-Alanine + Two linked disacharide tetrapeptide and tripeptide murein units (uncrosslinked, middle of chain) in the periplasm. Murein L,D-carboxypeptidase (murein4p4p) (periplasm) (EC 3.4.17.13), no gene assigned.
- H2O + Two linked disacharide tetrapeptide and tripeptide murein units (uncrosslinked, middle of chain) → D-Alanine + Two linked disacharide tripeptide murein units (uncrosslinked, middle of chain) in the periplasm. Murein L,D-carboxypeptidase (murein4p3p) (periplasm) (EC 3.4.17.13), no gene assigned.
- H2O + Two linked disacharide pentapeptide murein units (uncrosslinked, middle of chain) → D-Alanyl-D-alanine + Two linked disacharide pentapeptide and tripeptide murein units (uncrosslinked, middle of chain) in the periplasm. Murein L,D-carboxypeptidase (murein5p5p) (periplasm) (EC 3.4.17.13), no gene assigned.
- H2O + Two linked disacharide pentapeptide and tripeptide murein units (uncrosslinked, middle of chain) → D-Alanine + Two linked disacharide tetrapeptide and tripeptide murein units (uncrosslinked, middle of chain) in the periplasm. Murein D,D-carboxypeptidase (murein5p3p) (periplasm) (EC 3.4.16.4), encoded by dacA or dacB.
- Two linked disacharide pentapeptide murein units (uncrosslinked, middle of chain) [periplasm] + Undecaprenyl-diphospho-N-acetylmuramoyl-(N-acetylglucosamine)-L-ala-D-glu-meso-2,6-diaminopimeloyl-D-ala-D-ala [cytosol] → H+ [cytosol] + Three linked disacharide pentapeptide murein units (uncrosslinked, middle of chain) [periplasm] + Undecaprenyl diphosphate [cytosol]. Murein polymerizing transglycosylase 2 (three linked units), encoded by (mrcA and mviN) or (mrcB and mviN) or (mviN and pbpC).
- Three linked disacharide pentapeptide murein units (uncrosslinked, middle of chain) → 2 D-Alanine + Three disacharide linked murein units (pentapeptide crosslinked tetrapeptide (A2pm->D-ala) tetrapeptide corsslinked tetrapeptide (A2pm->D-ala)) (middle of chain) in the periplasm. Murein crosslinking transpeptidase 1A:(A2pm->D-ala) (periplasm), encoded by ftsI or mrdA or mrcA or mrcB.
- H2O + Three disacharide linked murein units (pentapeptide crosslinked tetrapeptide (A2pm->D-ala) tetrapeptide corsslinked tetrapeptide (A2pm->D-ala)) (middle of chain) → D-Alanine + Three disacharide linked murein units (tetrapeptide crosslinked tetrapeptide (A2pm->D-ala) & tetrapeptide corsslinked tetrapeptide (A2pm->D-ala)) (middle of chain) in the periplasm. Murein D,D-carboxypeptidase (murein5px4px4p) (periplasm) (EC 3.4.16.4), encoded by dacA or dacB.

Genes: ftsI, mrdA, mrcB, mrcA, dacA, dacB, mviN, pbpC